Diagram outlining the biosynthetic pathway of UDP-Araf and its transport across the Golgi membrane of plants
The elaborate route for UDP-arabinose delivery into the Golgi of plants. Carsten Rautengarten, et al. Proc Natl Acad Sci U S A. 2017 Apr 18;114(16):4261-4266. PMC5402404, SF1

Diagram outlining the biosynthetic pathway of UDP-Araf and its transport across the Golgi membrane of plants. Characterized pathway members are identified by the gene names: UUAT, UDP-uronic acid transporter; UXT, UDP-Xyl transporter; RGP, UDP-Ara mutase (reversibly glycosylated polypeptide); ARA1, L-arabinokinase; USP, UDP-sugar pyrophosphorylase; UAfT, UDP-Araf transporter; UGE, UDP-glucose 4-epimerase; UXE, UDP-Xyl 4-epimerase; and UGD, UDP-glucose 6-dehydrogenase.

Candidate Homo sapiens genes, from OCR of the figure and alias matching: UXS1, UXT, FOXC1, SART1
